Pathway figure: Signaling pathways and inflammatory mediators by erinacines and hericenones produced by Hericium erinaceum
Paper: Lion’s Mane Mushroom (Hericium erinaceus): A Neuroprotective Fungus with Antioxidant, Anti-Inflammatory, and Antimicrobial Potential—A Narrative Review. Alex Graça Contato, et al. Nutrients. 2025 Apr;17(8). PMC12030463, F3
Text mining of the figure suggests these Homo sapiens genes: NFKB1, NFKBIA, NOS2, ISYNA1, PTGS2, GABPA, NFE2L2, TNF, IL1A, IL1B, IL6, SOD1, SOD2, SOD3, GPX1, GPX2, GPX3, GPX4, GPX5, GPX6, GPX7, GPX8

Caption: Modulation of signaling pathways and inflammatory mediators by erinacines and hericenones produced by Hericium erinaceum. (A) NF-κB signaling pathway, where bioactive compounds produced by H. erinaceus inhibit the phosphorylation of IκBα, preventing NF-κB activation, which leads to the increased production of cytokines such as TNF-α, IL-6, and IL-1β, and nuclear translocation. (B) H. erinaceus also acts in the inhibition of COX-2 (cyclooxygenase-2) and iNOS (inducible nitric oxide synthase), where hericenones inhibit COX-2, reducing prostaglandin E2 (PGE2) synthesis, and suppress iNOS expression, leading to reduced nitric oxide (NO) production. (C) H. erinaceus contributes to anti-inflammatory effects by activating the Nrf2 (nuclear factor erythroid 2–related factor 2) pathway, which enhances the expression of antioxidant enzymes like superoxide dismutase (SOD) and glutathione peroxidase (GPx)
